Comprehensive Review on Applications of Surfactants in Vaccine Formulation, Therapeutic and Cosmetic Pharmacy and Prevention of Pulmonary Failure due to COVID-19
Comprehensive Review on Applications of Surfactants in Vaccine Formulation, Therapeutic and Cosmetic Pharmacy and Prevention of Pulmonary Failure due to COVID-19. Bidisha Das, et al. 2022;5(3):459-480. PMC8934726, SF3

Schematic presentation of apoptosis process via intrinsic pathway in breast cancer cells under green synthesised CdS QDs treatment
